Curated chemical-gene interactions, Comparative Toxicogenomics Database
Organism: Magallana gigas

The compound results in increased expression of mRNA:
- ATPSYNBETA, LRP5, OGA, RPL6, RPS25, RPS8, TUBA2, TUBB (PMID 15654877)
- FMO-2 (PMID 15245914)

The compound results in decreased expression of mRNA:
- ARF2, RPL13, RPL27, RPLP2, RPS2, RPS3A, RPS3.S (PMID 15654877)

The compound affects the expression of mRNA:
- MAOA (PMID 15245914)

Interactions in context:
- [alachlor co-treated with metolachlor co-treated with Atrazine co-treated with terbutylazine co-treated with Diuron co-treated with fosetyl-Al co-treated with Carbaryl co-treated with the compound] results in increased activity of CAT protein (PMID 22012874)
- [alachlor co-treated with metolachlor co-treated with Atrazine co-treated with terbutylazine co-treated with Diuron co-treated with fosetyl-Al co-treated with Carbaryl co-treated with the compound] results in increased activity of GLUL protein (PMID 22012874)

Effects on cell and tissue processes:
- [alachlor co-treated with metolachlor co-treated with Atrazine co-treated with terbutylazine co-treated with Diuron co-treated with fosetyl-Al co-treated with Carbaryl co-treated with the compound] results in increased cellular response to DNA damage stimulus (PMID 22012874)
- [alachlor co-treated with metolachlor co-treated with Atrazine co-treated with terbutylazine co-treated with Diuron co-treated with fosetyl-Al co-treated with Carbaryl co-treated with the compound] results in increased glutathione transferase activity (PMID 22012874)

Compound: Glyphosate (MeSH D000097797)
